NHEJ1
Organism: Homo sapiens

Complexes listed under this subunit:
- NHEJ1 x4 [PDB; PDB:2qm4, PDB:2r9a]